A human disease entry

[Pathogens]
Listeria monocytogenes
pore-forming toxin

[Drugs]
Doxycycline
Doxycycline hyclate
Doxycycline calcium
Minocycline hydrochloride
Demeclocycline hydrochloride
Erythromycin
Erythromycin ethylsuccinate
Erythromycin stearate
Penicillin G potassium
Penicillin G sodium

Name of this disease: Listeriosis
KEGG disease H00332
Category: Bacterial infectious disease

Listeriosis is a severe foodborne infection with a high case fatality rate caused by Listeria monocytogenes. High-risk groups for listeriosis include elderly and immunocompromised patients, pregnant women, newborns, and infants.

[Classification]
Human diseases in ICD-11 classification > 01 Certain infectious or parasitic diseases > Other bacterial diseases > 1C1A  Listeriosis
Genome-based classification of infectious diseases > Bacterial infections > Infections caused by Gram-positive bacteria

[Cross-references]
ICD-11: 1C1A
MeSH: D008088
MedlinePlus: 001380

[References]
Munoz P et al. Listeriosis: An emerging public health problem especially among the elderly. J Infect 64:19-33 (2012) doi:10.1016/j.jinf.2011.10.006
Rebagliati V et al. Prevention of foodborne listeriosis. Indian J Pathol Microbiol 52:145-9 (2009) doi:10.4103/0377-4929.48903
Jemmi T and Stephan R. Listeria monocytogenes: food-borne pathogen and hygiene indicator. Rev Sci Tech 25:571-80 (2006)
ILSI Research Foundation; Risk Science Institute. Achieving continuous improvement in reductions in foodborne listeriosis--a risk-based approach. J Food Prot 68:1932-94 (2005) doi:10.4315/0362-028X-68.9.1932
Rocourt J et al. Quantitative risk assessment of Listeria monocytogenes in ready-to-eat foods: the FAO/WHO approach. FEMS Immunol Med Microbiol 35:263-7 (2003) doi:10.1016/S0928-8244(02)00468-6
